MIE-A: Direct ligand interaction with nuclear hormone receptors (ERα/ERβ, AR) or interference with steroidogenic enzymes (e.g., CYP19A1) → receptor activation/antagonism or enzyme inhibition.
Key event 2387, AOP-Wiki

Level of organisation: Molecular
Downstream events: KE1: Altered steroidogenesis (gene/protein level)

Part of:
- organic UV filter and its Photoproducts reproductive toxicity pathways (AOP 616, as molecular initiating event)